C4BPA
Organism: Homo sapiens
Identifier: P04003
Protein name: C4b-binding protein alpha chain

Regulation collected from pathway and interaction resources:
1. BMPR2 (Bone morphogenetic protein receptor type-2) acts on C4BPA [HPRD, PhosphoPoint; PMID 15188402]
2. Signalling regulators without a cited paper, each inhibits C4BPA: PLA2G6 [Wang]
3. AR (Androgen receptor) regulates transcription of C4BPA [HTRIdb; PMID 20610535]
4. ESR1 (Estrogen receptor) regulates transcription of C4BPA [HTRIdb; PMID 18414489]
5. FOXJ2 (Forkhead box protein J2) induces transcription of C4BPA [GOA; PMID 10777590]
6. FOXP3 (Forkhead box protein P3) regulates transcription of C4BPA [HTRIdb; PMID 20554955]
7. HNF1A (Hepatocyte nuclear factor 1-alpha) induces transcription of C4BPA [ExTRI, GEREDB, NTNU.Curated; PMID 7772049]
8. Binding partners, no direction known: APCS [BioGRID, HPRD; PMID 12100475, 7592941]; PROS1 [HINT, HPRD; PMID 10744423, 1534488, 1833851]

Intercellular roles and location: extracellular, intracellular, secreted